MNXR180988: NAD(P)H:quinone oxidoreductase2 (misleading)

Reaction: beta-nicotinamide D-riboside (MNXM1101283) + hydroquinone (MNXM376) = benzosemiquinone (MNXM1107635) + 1-(beta-D-ribofuranosyl)-1,4-dihydronicotinamide (MNXM6592)
Not balanced or not checked.
Compounds:
- beta-nicotinamide D-riboside (MNXM1101283; chebi:15927), C11H15N2O5, charge 1, SMILES NC(=O)C1=C[N+]([C@@H]2O[C@H](CO)[C@@H](O)[C@H]2O)=CC=C1
- hydroquinone (MNXM376; chebi:17594), C6H6O2, charge 0, SMILES OC1=CC=C(O)C=C1
- benzosemiquinone (MNXM1107635; chebi:17977), C6H5O2, charge 0, SMILES [O]C1=CC=C(O)C=C1
- 1-(beta-D-ribofuranosyl)-1,4-dihydronicotinamide (MNXM6592; chebi:55458), C11H16N2O5, charge 0, SMILES NC(=O)C1=CN([C@@H]2O[C@H](CO)[C@@H](O)[C@H]2O)C=CC1
EC numbers: 1.10.99.2 (Transferred entry: 1.10.5.1)

The same reaction in each source database:
- ModelSEED rxn35609 (NAD(P)H:quinone oxidoreductase2 (misleading); 1-(beta-D-ribofuranosyl)-1,4-dihydronicotinamide:quinone oxidoreductase; 1.10.99.2-RXN.c.metaexp.BENZOSEMIQUINONE_HYDROQUINONE; N-ribosyldihydronicotinamide dehydrogenase (quinone); NAD(P)H:quinone oxidoreductase-2 (misleading); NQO2; NRH:quinone oxidoreductase 2; QR2; quinone reductase 2; ribosyldihydronicotinamide dehydrogenase (quinone)): Reduced nicotinamide riboside + p-Benzosemiquinone = Quinol + N-Ribosylnicotinamide
